MNXR105251: Oligo-xylan ABC transport

Reaction: Xylan (4 backbone units, 1 glcur side chain) (MNXM146654) [side 1] + H(+) (MNXM1) [side 1] + ADP (MNXM40333) [side 1] + phosphate (MNXM9) [side 1] = Xylan (4 backbone units, 1 glcur side chain) (MNXM146654) [side 2] + ATP (MNXM3) [side 1] + H2O (WATER) [side 1]
Mass and charge balanced. Transport between compartments.
Compounds:
- Xylan (4 backbone units, 1 glcur side chain) (MNXM146654; biggM:xylan4)
- H(+) (MNXM1; mnx:PROTON), H, charge 1, SMILES [H+]
- ADP (MNXM40333; chebi:456216), C10H12N5O10P2, charge -3, SMILES NC1=NC=NC2=C1N=CN2[C@@H]1O[C@H](COP(=O)([O-])OP(=O)([O-])[O-])[C@@H](O)[C@H]1O
- phosphate (MNXM9; chebi:43474), HO4P, charge -2, SMILES [H]OP(=O)([O-])[O-]
- ATP (MNXM3; chebi:30616), C10H12N5O13P3, charge -4, SMILES NC1=NC=NC2=C1N=CN2[C@@H]1O[C@H](COP(=O)([O-])OP(=O)([O-])OP(=O)([O-])[O-])[C@@H](O)[C@H]1O
- H2O (WATER; mnx:WATER), H2O, charge 0, SMILES [H]O[H]

The same reaction in each source database:
- BiGG XYLANabc (Oligo-xylan ABC transport): ADP C10H12N5O10P2 [cytosol] + H+ [cytosol] + Phosphate [cytosol] + Xylan (4 backbone units, 1 glcur side chain) [cytosol] = ATP C10H12N5O13P3 [cytosol] + H2O H2O [cytosol] + Xylan (4 backbone units, 1 glcur side chain) [extracellular]
